neutrophil development enabled by hax1 (D.rerio)
Organism: Danio rerio
Type: Gene Ontology causal activity model

Activities:
1. activity of hax1 [PMID 32327498]
   is causally upstream of or within neutrophil differentiation [PMID 32327498]
Other statements:
- hax1
- molecular_function
- neutrophil differentiation

Gene products: hax1